Rab3c (MGI:MGI:1914545)
GO-CAM causal activity model. Organism: Mus musculus.

Annotated activities:
- Rab3c has GTP-dependent protein binding; input Rab3d [physical interaction: PMID 21262767]
- Rab3c acts causally upstream of or within regulation of exocytosis [direct assay: PMID 12167638]
- Rab3c has protein binding; input Rph3al [physical interaction: PMID 12578829, PMID 15159548]
- Rab3c has protein binding; input Rims2 [physical interaction: PMID 12578829]
- Rab3c has protein binding; input Rims1 [physical interaction: PMID 12578829]
Other statements:
- Rab3c (located in synaptic vesicle) [direct assay: PMID 12192047]